Regulon: CecR regulon
Species: Escherichia coli K-12 MG1655
Database: RegulonDB 14.5
Description: CecR was confirmed as a TF through an integrated workflow comprised of computational prediction, knowledge-based classification, and experimental validation of candidate TFs at the genome scale . CecR belongs to the TetR family of transcription factors, and because this family forms dimers under physiological conditions, it is proposed that the CecR transcription factor must have a dimeric form. The transcriptional factor binding sites (TFBSs) of CecR enclose AT-rich inverted repeats separated by 7 nt. This finding is consistent with structural predictions that this TF likely forms homodimers or tetramers which facilitate tight binding to DNA molecules in the cell . Compared to known global TFs, CecR exhibits some interesting regulatory features. First, it has more intragenic binding peaks and fewer peaks located within putative regulatory regions. Second, it has fewer binding peaks than global TFs, such as CRP, Lrp, Fnr, and ArcA. Third, it binds to more genes with putative functions. Finally, its expression level is lower relative to that of the majority of global TFs . Based on wide-scale analyses, the conservation of the TetR-family transcriptional regulators (TFTRs) across two genera, Escherichia and Salmonella, were analyzed and compared on three levels: genus, species, and strain.
Encoded by: cecR
Also called: CecR; YbiH
Active forms: CecR
Regulator type: transcription factor
Targets: 6 genes (1 activated, 5 repressed, 0 both)
Site symmetry: inverted-repeat
Sequences: binding site in capitals, flanks in lower case

Regulated transcription units and genes:
- cecR-ybhGFSR (promoter cecRp, sigma70): cecR, DNA-binding transcriptional dual regulator CecR; ybhG, HlyD_D23 family protein YbhG; ybhF, ABC exporter ATP binding subunit YbhF; ybhS, ABC exporter membrane subunit YbhS; ybhR, ABC exporter membrane subunit YbhR
    repressor, site agtcataatcTTAATCAATCATTTGATTAAgaatggactg at 2.5 from the transcription start; confirmed evidence (a person inferred or reviewed a computer inference of sequence function based on similarity to a consensus sequence.; binding of purified proteins; high-throughput genomic selex-chip evidence; gene expression analysis; high-throughput dna affinity purification (dap) sequencing). PMID 27112147, 29529243, 34824476
- rhlE: rhlE, ATP-dependent RNA helicase RhlE
    activator, site cagtccattcTTAATCAAATGATTGATTAAgattatgact at -204.5 from the first gene; confirmed evidence (a person inferred or reviewed a computer inference of sequence function based on similarity to a consensus sequence.; binding of purified proteins; high-throughput genomic selex-chip evidence; gene expression analysis; high-throughput dna affinity purification (dap) sequencing). PMID 27112147, 29529243, 34824476
